Regulon: Crp regulon
Species: Synechococcus sp. WH 8102
Database: RegPrecise 3
Effector: Cyclic 3',5'-AMP
Regulator family: CRP
Regulog: Crp - Cyanobacteria
Regulator type: Transcription factor
Regulation mode: repressor (activator)
Size: 1 genes in 1 operons
Method: comparative genomics reconstruction; positions are relative to the first gene's start codon

Regulated operons:
Operon apcC
  Site: GTTGTTCAAAGTCACC at 5 (score 3.9)
  apcC (SYNW0483): Phycobilisome linker polypeptide, allophycocyanin-associated
